Insulin receptor signaling (Mammal) ( Insulin receptor signaling (Mammal) )

Organism: Homo sapiens
Source: INOH (Pathway Commons 12) MI0034396; GO: insulin receptor signaling pathway (GO:0008286)

Contains the pathways:
- AKT(PKB)-mTOR signaling ( Insulin receptor signaling (Mammal) ) (followed by: ; )
- AKT(PKB)-FOXO signaling ( Insulin receptor signaling (Mammal) )
- AKT(PKB)-Bad signaling ( Insulin receptor signaling (Mammal) )
- ERK cascade ( Insulin receptor signaling (Mammal) )
- AKT(PKB)-GSK3beta signaling ( Insulin receptor signaling (Mammal) )

PMID: 16998828, 17097148, 17988211, 19143635, 18466115

Steps, following the curated links (steps without a link are placed after those that make their inputs):

1. Binding
Inputs: insulin [extracellular] + insulin receptor [plasma membrane (integral to plasma membrane)]
Outputs: insulin:insulin receptor [plasma membrane]
Where:
  insulin = complex of insulin A, insulin B
  insulin A: any of INS
  insulin B: any of INS
  insulin receptor (as a complex) = complex of insulin receptor, insulin receptor
  insulin receptor: any of INSR
  insulin:insulin receptor = complex of insulin receptor, insulin
PMID: 17988211
Leads to: step 2

2. Autophosphorylation
Inputs: insulin receptor
Outputs: insulin receptor_p
Location: plasma membrane (integral to plasma membrane)
Where:
  insulin receptor_p = complex of insulin receptor_p {phosphorylated}, insulin receptor_p {phosphorylated}
PMID: 17097148, 17988211
Leads to: step 8, step 3

3. Binding
Inputs: IRS [cytosol] + insulin receptor_p [plasma membrane (integral to plasma membrane)]
Outputs: insulin receptor_p:IRS {form 1} [plasma membrane]
Where:
  IRS: any of IRS4, IRS1, IRS2
  insulin receptor_p:IRS {form 1} = complex of IRS, insulin receptor_p
PMID: 16684541, 17097148, 17988211, 16998356
Leads to: step 4

4. Phosphorylation reaction
Inputs: IRS
Outputs: IRS_p {phosphorylated}
Location: plasma membrane (extrinsic to internal side of plasma membrane)
Enzyme or catalyst: insulin receptor_p [plasma membrane (integral to plasma membrane)]
Where:
  IRS_p: any of IRS4, IRS1, IRS2
PMID: 17097148, 17988211
Leads to: step 5, step 7

5. Binding
Inputs: IRS_p {phosphorylated} [plasma membrane (extrinsic to internal side of plasma membrane)] + Grb2 [cytosol]
Outputs: insulin receptor_p:IRS_p:Grb2:Sos [plasma membrane (extrinsic to internal side of plasma membrane)]
Where:
  Grb2: any of GRB2
  insulin receptor_p:IRS_p:Grb2:Sos = complex of IRS_p {phosphorylated}, insulin receptor_p, Grb2:Sos {form 1}
  Grb2:Sos {form 1} = complex of Sos, Grb2
  Sos: any of SOS1, SOS2
PMID: 17097148, 16998536
Leads to: step 6

6. Gdp-gtp exchange
Inputs: Ras:GDP {form 1}
Outputs: Ras:GTP {form 1}
Location: cytoplasmic side of plasma membrane
Regulated by: Sos [plasma membrane (extrinsic to internal side of plasma membrane)]
Where:
  Ras:GDP {form 1} = complex of Ras, GDP
  Ras: any of KRAS, HRAS, NRAS
  Ras:GTP {form 1} = complex of GTP, Ras
PMID: 17097148, 17988211
Leads to: step 11

7. Binding
Inputs: PI3K {form 1} [cytosol] + IRS_p {phosphorylated} [plasma membrane (extrinsic to internal side of plasma membrane)]
Outputs: insulin receptor_p:IRS_p:PI3K [plasma membrane]
Where:
  PI3K {form 1} = complex of p85, p110
  p85: any of PIK3R1, PIK3R2
  p110: any of PIK3CD, PIK3CB, PIK3CA
  insulin receptor_p:IRS_p:PI3K = complex of insulin receptor_p, PI3K {form 1}, IRS_p {phosphorylated}
PMID: 16684541, 17097148, 17988211, 16998536

8. Binding
Inputs: Grb2 [cytosol] + insulin receptor_p [plasma membrane (integral to plasma membrane)]
Outputs: insulin receptor_p:Grb2:Sos [plasma membrane]
Where:
  insulin receptor_p:Grb2:Sos = complex of Grb2:Sos {form 1}, insulin receptor_p
PMID: 17097148
Leads to: step 9

9. Gdp-gtp exchange
Inputs: Ras:GDP {form 1}
Outputs: Ras:GTP {form 1}
Location: cytoplasmic side of plasma membrane
Regulated by: Sos [plasma membrane (extrinsic to internal side of plasma membrane)]
PMID: 16916571, 17097148
Leads to: step 11

10. Dephosphorylation
Inputs: Raf_p {phosphorylated at 621, phosphorylated at 259}
Outputs: Raf_p {phosphorylated at 621}
Location: cytosol
Enzyme or catalyst: PP2A
Where:
  Raf_p: any of RAF1, BRAF, ARAF
  PP2A: any of PPP2R3B, PPP2R1B, PPP2R1A, PPP2R5E, PPP2R2B, PPP2R2C, PTPA, PPP2R5C, PPP2R5D, PPP2R5B, PPP2R5A, PPP2R3A
PMID: 17097148
Leads to: step 11

11. Binding
Inputs: RAF:14-3-3 {form 5} [cytosol] + Ras:GTP {form 1} [cytoplasmic side of plasma membrane]
Outputs: RAS:GTP:RAF:14-3-3 [cytoplasmic side of plasma membrane]
Where:
  RAF:14-3-3 {form 5} = complex of Raf_p {phosphorylated at 621}, 14-3-3
  14-3-3: any of YWHAZ, YWHAE, YWHAH, YWHAQ, SFN, YWHAB, YWHAG
  RAS:GTP:RAF:14-3-3 = complex of RAF:14-3-3 {form 5}, Ras:GTP {form 1}
PMID: 17097148
Leads to: step 12

12. Activation
Inputs: Raf_p {phosphorylated at 621}
Outputs: Raf_p_act {phosphorylated at 621}
Location: plasma membrane (extrinsic to internal side of plasma membrane)
Regulated by: Ras:GTP {form 1} [cytoplasmic side of plasma membrane]
Where:
  Raf_p_act: any of RAF1, BRAF, ARAF
PMID: 17097148, 17988211
Leads to: step 13

13. Dissociation
Inputs: RAS:GTP:RAF:14-3-3 [cytoplasmic side of plasma membrane]
Outputs: Ras:GTP {form 1} [cytoplasmic side of plasma membrane] + RAF:14-3-3 {form 2} [cytosol]
Where:
  RAF:14-3-3 {form 2} = complex of Raf_p_act {phosphorylated at 621}, 14-3-3
PMID: 17097148

14. Phosphorylation reaction
Inputs: TSC2
Outputs: TSC2_p {phosphorylated at 1387}
Location: cytosol
Enzyme or catalyst: AMPK
Where:
  TSC2: any of TSC2
  TSC2_p: any of TSC2
  AMPK: any of PRKAA1, PRKAG2, PRKAB2, PRKAG1, PRKAB1, PRKAA2, PRKAG3
PMID: 15780592, 18466115
Leads to: step 15

15. Phosphorylation reaction
Inputs: TSC2_p {phosphorylated at 1387}
Outputs: TSC2_p {phosphorylated at 1383, phosphorylated at 1379, phosphorylated at 1375, phosphorylated at 1371, phosphorylated at 1387}
Location: cytosol
Enzyme or catalyst: GSK3b
Where:
  GSK3b: any of GSK3B
PMID: 18466115

16. Binding
Inputs: 4EBP-1 + eIF4E
Outputs: eIF4E:4EBP-1
Location: cytosol
Where:
  4EBP-1: any of EIF4EBP1
  eIF4E: any of EIF4E
  eIF4E:4EBP-1 = complex of eIF4E, 4EBP-1
PMID: 18443631, 17097148, 15501691

17. Binding
Inputs: PRAS40 + mTORC1 {form 1}
Outputs: mTORC1:PRAS40 {form 2}
Location: cytosol
Where:
  PRAS40: any of AKT1S1
  mTORC1 {form 1} = complex of mTOR, mLST8, Raptor
  mTOR: any of MTOR
  mLST8: any of MLST8
  Raptor: any of RPTOR
  mTORC1:PRAS40 {form 2} = complex of mTORC1 {form 1}, PRAS40
PMID: 18651095
Leads to: step 18

18. Phosphorylation reaction
Inputs: PRAS40
Outputs: PRAS40_p {phosphorylated at 246}
Location: cytosol
Enzyme or catalyst: Akt_p {phosphorylated at 473, phosphorylated at 308} [plasma membrane (extrinsic to internal side of plasma membrane)]
Where:
  PRAS40_p: any of AKT1S1
  Akt_p: any of AKT1, AKT3, AKT2
PMID: 18651095
Follows, from another pathway: AKT(PKB) activation signaling ( Insulin receptor signaling (Mammal) )

19. Binding
Inputs: mTORC1 {form 1} + FKBP38
Outputs: mTORC1:FKBP38
Location: cytosol
Where:
  FKBP38: any of FKBP8
  mTORC1:FKBP38 = complex of FKBP38, mTORC1 {form 1}
PMID: 18635947, 17991864

20. Binding
Inputs: mTOR + rapamycin:FKBP12
Outputs: rapamycin:FKBP12:mTOR
Location: cytosol
Where:
  rapamycin:FKBP12 = complex of FKBP12, rapamycin
  FKBP12: any of FKBP1A
  rapamycin = sirolimus
  rapamycin:FKBP12:mTOR = complex of mTOR, rapamycin:FKBP12
PMID: 18651095, 18466115, 16226444

Genes (sub-pathways included) (85): AKT1, AKT1S1, AKT2, AKT3, ARAF, BAD, BRAF, EIF4A1, EIF4A2, EIF4E, EIF4EBP1, EIF4G1, EIF4G3, ELK1, FKBP1A, FKBP8, FOXO1, FOXO3, FOXO4, FOXO6, GRB2, GSK3B, GYS1, GYS2, HRAS, IGS_0000040, IGS_0000056, IMR_0001980, INS, INSR, IRS1, IRS2, IRS4, KRAS, MAP2K1, MAP2K2, MAPK1, MAPK3, MAPKAP1, MLST8, MTOR, NRAS, PDPK1, PIK3CA, PIK3CB, PIK3CD, PIK3R1, PIK3R2, PPP2R1A, PPP2R1B, PPP2R2B, PPP2R2C, PPP2R3A, PPP2R3B, PPP2R5A, PPP2R5B, PPP2R5C, PPP2R5D, PPP2R5E, PRKAA1, PRKAA2, PRKAB1, PRKAB2, PRKAG1, PRKAG2, PRKAG3, PTEN, PTPA, RAF1, RHEB, RICTOR, RPS6, RPS6KB1, RPTOR, SFN, SOS1, SOS2, TSC1, TSC2, YWHAB, YWHAE, YWHAG, YWHAH, YWHAQ, YWHAZ